# Fimbriae Z protein (fimZ, b0535, UniProt P0AEL8)

Organism: Escherichia coli K-12 MG1655
General function: transcription, DNA-templated

## Gene Ontology
Function: cytoplasm; DNA binding; phosphorelay signal transduction system; response to drug; sequence-specific DNA binding transcription factor activity; transcription, DNA-templated